N-(4-tert-butylphenyl)-4-(3-chloropyridin-2-yl)tetrahydropyrazine-1(2H)-carboxamide
Rattus norvegicus, Comparative Toxicogenomics Database, MeSH C475772

Interactions in context:
- N-(4-tert-butylphenyl)-4-(3-chloropyridin-2-yl)tetrahydropyrazine-1(2H)-carboxamide binds to and results in decreased activity of TRPM8 protein (PMID 19363131)
- N-(4-tert-butylphenyl)-4-(3-chloropyridin-2-yl)tetrahydropyrazine-1(2H)-carboxamide inhibits the reaction [Phenylephrine results in increased activity of TRPM8 protein] (PMID 19363131)
- N-(4-tert-butylphenyl)-4-(3-chloropyridin-2-yl)tetrahydropyrazine-1(2H)-carboxamide inhibits the reaction [Potassium Chloride results in increased activity of TRPM8 protein] (PMID 19363131)
- capsazepine inhibits the reaction [N-(4-tert-butylphenyl)-4-(3-chloropyridin-2-yl)tetrahydropyrazine-1(2H)-carboxamide inhibits the reaction [Protons results in increased activity of TRPV1 protein]] (PMID 16135784)
- N-(3-methoxyphenyl)-4-chlorocinnamanilide inhibits the reaction [N-(4-tert-butylphenyl)-4-(3-chloropyridin-2-yl)tetrahydropyrazine-1(2H)-carboxamide inhibits the reaction [Protons results in increased activity of TRPV1 protein]] (PMID 16135784)
- N-(4-tert-butylphenyl)-4-(3-chloropyridin-2-yl)tetrahydropyrazine-1(2H)-carboxamide inhibits the reaction [Capsaicin results in increased activity of TRPV1 protein] (PMID 16135784)
- N-(4-tert-butylphenyl)-4-(3-chloropyridin-2-yl)tetrahydropyrazine-1(2H)-carboxamide inhibits the reaction [Lidocaine results in increased activity of TRPV1 protein] (PMID 18172555)
- N-(4-tert-butylphenyl)-4-(3-chloropyridin-2-yl)tetrahydropyrazine-1(2H)-carboxamide inhibits the reaction [Protons results in increased activity of TRPV1 protein] (PMID 16135784)
